# Tyrosine-protein kinase Tec (gene TEC, UniProt P42680, HMDBP01370, locus 4p12)

Organism: Homo sapiens
EC: 2.7.10.2
Location: Cytoplasm (Probable)
General function: Involved in protein kinase activity
Specific function: ATP + a [protein]-L-tyrosine = ADP + a [protein]-L-tyrosine phosphate
Domains: PH (PF00169), SH2 (PF00017), SH3_1 (PF00018), Pkinase_Tyr (PF07714), BTK (PF00779)

## Associated metabolites
Adenosine triphosphate; ADP

## Gene Ontology
Component: cytoplasm; intracellular part; cell part
Function: non-membrane spanning protein tyrosine kinase activity; protein tyrosine kinase activity; protein kinase activity; protein binding; atp binding; adenyl ribonucleotide binding; adenyl nucleotide binding; nucleoside binding; binding; catalytic activity; purine nucleoside binding; kinase activity; transferase activity, transferring phosphorus-containing groups; transferase activity
Process: signal transmission; intracellular protein kinase cascade; signal transmission via phosphorylation event; protein amino acid phosphorylation; metabolic process; signaling process; phosphorylation; signaling pathway; signaling; intracellular signaling pathway; phosphate metabolic process; phosphorus metabolic process; cellular metabolic process

## References
PMID 15489334, PMID 19690332, PMID 19369195, PMID 17344846, PMID 12573241, PMID 7934162, PMID 15492005